Collectin receptors on immune cells
Collectins: Innate Immune Pattern Recognition Molecules. Valarmathy Murugaiah, et al. Lectin in Host Defense Against Microbial Infections. 2020;1204:75-127. PMC7120701, Fig. 4.5

Collectin receptors on immune cells. Collectins have been shown to bind a number of receptors and putative receptors, which lead to immunomodulatory responses. Binding of collectins to Toll-like receptor 2 (TLR-2), TLR-4, SP-A receptor 210 (SP-R210), CD91-calreticulin, and signal inhibitory regulatory protein-α (SIRP-α) alters production of pro-inflammatory mediators. For example, SP-A and SP-D binds to SIRP-α via their collagenous tails, and stimulates pro-inflammatory chemokine production via calreticulin/CD91 interaction. Furthermore, bacterium bound collectins induces the conformational changes of calreticulin/CD91 interaction, which then activates P38-mitogen-activated protein kinase (MAPK) signalling pathway, leading to transcriptional activation of NF-κB (nuclear factor kappa-light-chain-enhancer of activated B cells), and expression of pro-inflammatory cykines, including tumour necrosis factor alpha (TNF-α). SIRP-α is abundantly expressed in macrophages, and ligation of SIRP-α by lung collectins are crucial in preventing damage to the airways caused by the production of pro-inflammatory responses. Thereby, phosphorylated cytoplasmic region of SIRP-α recruits SHP-1 (Src homology region 2 domain-containing phosphatase-1), which in turn dephosphorylates protein substrates involved in mediating physiological effects. Thus, the interaction between SIRP-α and SHP-1 negatively regulates P38-MAP kinase signalling, and stimulates NF-κB activity, and cells become resistant to TNF-mediated effects, such as apoptosis

Automatic matches of the figure's words to Homo sapiens gene names (unchecked): TLR4, TLR2, LRP1, SIRPA, PRKCA, PRKCE, PRKCG, PRKCH, PRKCQ, PRKCB, PRKCD, PRKCI, PRKCZ, PRKD3, PTPN6, NFKB1, NFKB2, REL, RELA, RELB
